# Inulin
KEGG glycan G04981
Also called: (Fruf)3 (Glc)1

## Properties
Mass: 666.6
Composition: (Fruf)3 (Glc)1

## Classification
Compounds with biological roles > Carbohydrates > Polysaccharides > Homopolysaccharides

## Cross-references
CCSD
GlyTouCan: G22876US
